cyfluthrin
Aphis gossypii, Comparative Toxicogenomics Database, MeSH C052570

Effects on cell and tissue processes:
- [spirotetramat results in decreased response to insecticide] which results in decreased susceptibility to cyfluthrin, in Tissues (PMID 28456311)
